Receptor-type tyrosine-protein phosphatases

Organism: Homo sapiens
Source: Reactome R-HSA-388844

Like neurexins, Receptor-like protein tyrosine phosphatases (RPTPs) make trans-synaptic adhesion complexes with multiple postsynaptic binding partners to regulate synapse organization. The type IIa RPTPs include three members, Receptor-type tyrosine-protein phosphatase F (PTPRF) sometimes referred to as leukocyte common antigen-related (LAR), Receptor-type tyrosine-protein phosphatase sigma (PTPRS) and Receptor-type tyrosine-protein phosphatase delta (PTPRD). These proteins contain typical cell adhesion immunoglobulin-like (Ig) and fibronectin III (FNIII) domains, suggesting the involvement of RPTPs in cell-cell and cell-matrix interactions. To date, six different types of postsynaptic organizers for type-IIa RPTPs have been reported: interleukin-1 receptor accessory protein (IL1RAP, IL-1RAcP) (Yoshida et al. 2012), IL-1RAcP-like-1 (IL1RAPL1) (Yoshida et al. 2011), Neurotrophin receptor tyrosine kinase 3 (NTRK3, TrkC) (Takahashi et al. 2011), Leucine-rich repeat-containing protein 4B (LRRC4B, Netrin-G ligand-3, NGL-3) (Woo et al. 2009, Kwon et al. 2010), the Slit- and Trk-like (Slitrk) family proteins (Takahashi et al. 2012, Yim et al. 2013, Yamagata et al. 2015) and the liprins (Serra-Pagès et al. 1998, Dunah et al. 2005).
References, PMID: 23345436, 21940441, 9624153, 22357843, 21262467, 22286174, 15750591, 23835198, 17959628, 25908590

Part of: Protein-protein interactions at synapses

Steps (the source gives no order):

(1) PRTPRF, PTPRS, PTPRD bind LRRC4B
Reaction: LRRC4B + PTPRF, PTPRS, PTPRD → LRRC4B:PTPRF,PTPRS,PTPRD
Location: plasma membrane
Leucine-rich repeat-containing protein 4B (LRRC4B, NGL-3) is a member of the netrin-G ligand (NGL, LRRC4) family that is widely expressed in the brain. LRRC4B binds with high affinity to Protein tyrosine Receptor-type tyrosine-protein phosphatase F (PTPRF, LAR), Protein tyrosine Receptor-type tyrosine-protein phosphatase sigma (PTPRS) and Protein tyrosine Receptor-type tyrosine-protein phosphatase delta (PTPRD). It binds to the first two fibronectin III (FnIII) domains of the PTPRs, thus it is likely to interact with all PTPRs splice variants. LRRC4B may induce both excitatory and inhibitory presynaptic differentiation in contacting axons (Woo et al. 2009, 2010).
Where:
  PTPRF, PTPRS, PTPRD = any of PTPRF, PTPRD, PTPRS
  LRRC4B:PTPRF,PTPRS,PTPRD = complex of LRRC4B, PTPRF, PTPRS, PTPRD
References, PMID: 20139422, 19252495

(2) PTPRD binds IL1RAP-1
Reaction: PTPRD + IL1RAP-1 → PTPRD:IL1RAP-1
Location: plasma membrane
Receptor protein tyrosine phosphatase delta (PTPRD) can bidirectionally induce pre- and postsynaptic differentiation of neurons by trans-synaptically binding to interleukin-1 receptor accessory protein (IL1RAP) (Yoshida et al. 2012, Yamagata et al. 2015). IL1RAP has two distinct functions, one in immune regulation and inflammation by associating with IL1 and IL1R1 and another with PTPRD in synaptic adhesion and synapse organization (Dunne & O'Neill 2003).
Where:
  PTPRD:IL1RAP-1 = complex of PTPRD, IL1RAP-1
References, PMID: 22357843, 12606705, 25908590

(3) PTPRS binds NTRK3
Reaction: NTRK3 + PTPRS → PTPRS:NTRK3
Location: plasma membrane
Neurotrophin receptor 3 (NTRK3, TrkC) non-catalytic form acts as a synaptogenic adhesion molecule by binding to axonal Protein receptor-type tyrosine-protein phosphatase sigma (PTPRS). Transsynaptic interaction between dendritic NTRK3 and axonal PTPRS generates bidirectional non-catalytic signaling essential for excitatory pre- and postsynaptic differentiation in neural network development (Takahashi et al. 2011). The interaction between pre-synaptic PTPRS and post-synaptic NTRK3 involves extracellular domains of both proteins (Coles et al. 2014).
Where:
  PTPRS:NTRK3 = complex of NTRK3, PTPRS
References, PMID: 21262467, 25385546

(4) PTPRD binds SLITRK1-6
Reaction: PTPRD + SLITRK1-6 → SLITRK1-6:PTPRD
Location: plasma membrane
The SLIT and NTRK-like protein (SLITRK) family consists of six brain-specific transmembrane proteins (SLITRK1–6) that possess extracellular LRR domains homologous to the axon guidance molecule Slit and intracellular C-terminal tyrosine residues with surrounding sequences homologous to the Trk family (Aruga & Mikoshiba 2003). SLITRKs have been implicated in the modulation of neuronal process outgrowth promoting neuronal survival and in synapse formation (Linhoff et al. 2009). They exhibit synaptogenic activities through their interactions with specific LAR-RPTP members. All SLITRKs can interact with Receptor-type tyrosine-protein phosphatase delta (PTPRD), and SLIK1-3 at least can also interact with PTPRS (Meyer et al. 2004). SLITRK3 can induce inhibitory, but not excitatory, presynaptic differentiation whereas other family members induce both excitatory and inhibitory presynapses (Takahashi et al. 2012).
SLITRK1 variants are associated with Tourette’s syndrome (Abelson et al. 2005) and Trichotillomania (Zuchner et al. 2006) and obsessive compulsive disorders (OCDs). SLITRK2 is a candidate gene for schizophrenia (Piton et al. 2011) and bipolar disorder.
Where:
  SLITRK1-6 = any of SLITRK1, SLITRK2, SLITRK3, SLITRK4, SLITRK5, SLITRK6
  SLITRK1-6:PTPRD = complex of PTPRD, SLITRK1-6
References, PMID: 23345436, 17003809, 22286174, 20479760, 19285470, 14550773, 16224024

(5) PTPRD binds IL1RAPL1
Reaction: IL1RAPL1,(IL1RAPL2) + PTPRD → PTPRD:IL1RAPL1,(IL1RAPL2)
Location: plasma membrane
Interleukin-1 receptor accessory protein-like 1 (IL1RAPL1) belongs to the interleukin-1/Toll receptor family. It has extracellular Ig-like domains and an intracellular Toll/IL1R (TIR) domain. It regulates synapse formation of cortical neurons. Trans-synaptic interaction between postsynaptic IL1RAPL1 and presynaptic Receptor-type tyrosine-protein phosphatase delta (PTPRD) bidirectionally regulates excitatory synapse development. IL1RAPL2 is related to IL1RAPL1 and may also function in excitatory synapse organization although with less potency than IL1RAPL1 (Yoshida et al. 2011, Valnegri et al. 2011).
IL1RAPL1 is associated with cognitive diseases ranging from nonsyndromic X-linked mental retardation to autism (Hayashi et al. 2013, Piton et al. 2008, Carrie et al. 1999).
Where:
  IL1RAPL1,(IL1RAPL2) = any of IL1RAPL2, IL1RAPL1
  PTPRD:IL1RAPL1,(IL1RAPL2) = complex of IL1RAPL1,(IL1RAPL2), PTPRD
References, PMID: 21940441, 23785489, 18801879, 10471494, 21926414

(6) PTPRF, PTPRS, PTPRD bind Liprins
Reaction: Liprins [cytosol] + PTPRF, PTPRS, PTPRD [plasma membrane] → LAR,PTPRS,PTPRD:Liprins [plasma membrane]
All the three LAR-RPTP transmembrane tyrosine phosphatases associate with liprin proteins and colocalize with liprin-alpha1 at the proximal edges of focal adhesions. Based on sequence similarities and binding characteristics, liprins are subdivided into alpha-type and beta-type liprins. The C-terminal, non-coiled coil regions of alpha-liprins bind to the membrane-distal phosphatase domains of LAR family members, as well as to the C-terminal, non-coiled coil region of beta-liprins. Liprin is required for normal presynaptic differentiation in C. elegans and controls synapse morphogenesis in Drosophila. In mammalian synapses the functional significance of liprin and LAR-RPTP interaction is unknown (Pages et al. 1998, Dunah et al. 2005).
Where:
  Liprins = any of Beta-liprins, Alpha-liprins
  Beta-liprins = any of PPFIBP1, PPFIBP2
  Alpha-liprins = any of PPFIA1, PPFIA2, PPFIA3, PPFIA4
  LAR,PTPRS,PTPRD:Liprins = complex of Liprins, PTPRF, PTPRS, PTPRD
References, PMID: 9624153, 7796809, 15750591, 17959628

Members (20): IL1RAP, IL1RAPL1, IL1RAPL2, LRRC4B, NTRK3, PPFIA1, PPFIA2, PPFIA3, PPFIA4, PPFIBP1, PPFIBP2, PTPRD, PTPRF, PTPRS, SLITRK1, SLITRK2, SLITRK3, SLITRK4, SLITRK5, SLITRK6